Candidate Homo sapiens genes, from OCR of the figure and alias matching: ORC2, ORC3, ORC4, ORC6, GSK3B, CDK6, CDK4, SKP2, E2F4, SMAD4, CDK2, E2F1, CDC6, MDM2, PCNA, CDK7, CDC7, CDC45, DBF4, CDC25A, CDK1, BUB3, BUB1, MED1, SMC3, STAG1, STAG2, CDC20, CDH1

Caption: Diagram illustrating expression changes of genes participating cell cycle signaling pathway (KEGG) after Abisil treatment (MRC5-SV40 cell line): 5 μg/ml (A) and 50 μg/ml (B). Green – downregulation, red – upregulation.
Paper: Effects of Siberian fir terpenes extract Abisil on antioxidant activity, autophagy, transcriptome and proteome of human fibroblasts. Anastasiya Lipatova, et al. Aging (Albany NY). 2021 Aug 31;13(16):20050-20080. PMC8436938, F13
Pathway figure: Siberian fir terpenes extract Abisil on antioxidant activity, autophagy, transcriptome and proteome of human fibroblasts
